# CCNB1IP1 (cyclin B1 interacting protein 1)

Organism: Homo sapiens
Source: UbiBrowser, known E3 ligase substrates

E3 family: RING

Substrates (2):
- CCNB1 (cyclin B1): PMID 12612082
- CCNB1IP1 (cyclin B1 interacting protein 1): Finally, HEI10 is itself ubiquitinated in egg extracts and is also autoubiquitinated in vitro; PMID 12612082
